A compound

Properties
* Formula: C20H28O2
* Exact mass: 300.2089
* Mol weight: 300.43

Reactions
* Zeaxanthin + Oxygen <=> this compound + (3R)-all-trans-3-Hydroxyretinal (R10192, EC 1.13.11.65)

Pathways
* Phototransduction - fly (map04745)

Classification
* Lipids > PR  Prenol lipids > PR01 Isoprenoids > PR0109 Retinoids

Name of this compound: (3R)-11-cis-3-Hydroxyretinal
KEGG compound C18195

Cross-references
* PubChem: 96024410
* ChEBI: 81574
* NIKKAJI: J593.402H
